MNXR100239: D-glucose transport in via proton symport

Reaction: 2 PMF [side 1] + D-glucose [side 1] = 2 PMF [side 2] + D-glucose [side 2]
Mass and charge balanced. Transport between compartments.
Compounds:
- PMF (MNXM01; mnx:PMF), H, charge 1, SMILES [H+]
- D-glucose (MNXM1364061; chebi:4167), C6H12O6, charge 0, SMILES OC[C@H]1OC(O)[C@H](O)[C@@H](O)[C@@H]1O

The same reaction in each source database:
- BiGG GLCt2_2 (D-glucose transport in via proton symport): D-Glucose [cytosol] + 2 H+ [cytosol] = D-Glucose [extracellular] + 2 H+ [extracellular]
- VMH GLCt2_2: 2 h [extracellular] + D-glucose [extracellular] => 2 h [cytosol] + D-glucose [cytosol]
